crenolanib-resistant FLT3 mutants

Organism: Homo sapiens
Source: Reactome R-HSA-9702581

Crenolanib is a second-generation type I tyrosine kinase inhibitor with activity against FLT3 (reviewed in Daver et al, 2019; Staudt et al, 2018; Larrosa-Garcia and Bauer, 2017). This pathway describes FLT3 mutants that are resistant to crenolanib-mediated inhibition.
PMID: 30332834, 28576946, 30651634

Part of: Drug resistance of FLT3 mutants

Steps:

Step 1. crenolanib-resistant FLT3 mutants don't bind crenolanib
Failed reaction: it does not take place, and no products form. Normal inputs: crenolanib-resistant FLT3 mutants [plasma membrane] + ARO-002 [cytosol]
Crenolanib is a second-generation, type I tyrosine kinase inhibitor with activity against FLT3 (reviewed in Daver et al, 2019; Lim et al, 2017). It is currently in phase III clinical trials for treatment of FLT3-positive AML. The following FLT3 mutants are resistant to crenolanib-mediated inhibition:
FLT3 F691L (Galanis et al, 2014)
FLT3 D835H (Galanis et al, 2014)
Where:
  crenolanib-resistant FLT3 mutants = any of FLT3 F691L dimer, FLT3 D835H dimer
  FLT3 F691L dimer = complex of 2 FLT3 F691L
  FLT3 D835H dimer = complex of 2 FLT3 D835H
  ARO-002 = crenolanib [Guide to Pharmacology:7882]
PMID: 28851395, 30651634, 24227820

Members (1): FLT3